Pyridoxine 5'-phosphate biosynthesis in Acidithiobacillus ferrooxidans (strain ATCC 23270 / DSM 14882 / CIP 104768 / NCIMB 8455) (Ferrobacillus ferrooxidans (strain ATCC 23270))

Class: Cofactor biosynthesis

Sub-pathway: pyridoxine 5'-phosphate from D-erythrose 4-phosphate
Step 3 of 5: Phosphoserine aminotransferase, gene serC (AFE_0895), UniProt B7J6V1, EC 2.6.1.52
  O-phospho-L-serine + 2-oxoglutarate = 3-phosphooxypyruvate + L-glutamate [RHEA:14329]
  4-(phosphooxy)-L-threonine + 2-oxoglutarate = (R)-3-hydroxy-2-oxo-4-phosphooxybutanoate + L-glutamate [RHEA:16573]
  Cofactors: pyridoxal 5'-phosphate
  Location: Cytoplasm
  Function: Catalyzes the reversible conversion of 3-phosphohydroxypyruvate to phosphoserine and of 3-hydroxy-2-oxo-4-phosphonooxybutanoate to phosphohydroxythreonine.
  Evidence for the pathway: by sequence model
Step 4 of 5: 4-hydroxythreonine-4-phosphate dehydrogenase, gene pdxA (AFE_0165), UniProt B7J3R1, EC 1.1.1.262
  4-(phosphooxy)-L-threonine + NAD(+) = 3-amino-2-oxopropyl phosphate + CO2 + NADH [RHEA:32275]
  Cofactors: Zn(2+), Mg(2+), Co(2+)
  Location: Cytoplasm
  Function: Catalyzes the NAD(P)-dependent oxidation of 4-(phosphooxy)-L-threonine (HTP) into 2-amino-3-oxo-4-(phosphooxy)butyric acid which spontaneously decarboxylates to form 3-amino-2-oxopropyl phosphate (AHAP).
  Evidence for the pathway: by sequence model
Step 5 of 5: Pyridoxine 5'-phosphate synthase, gene pdxJ (AFE_1403), UniProt B7J9K4, EC 2.6.99.2
  3-amino-2-oxopropyl phosphate + 1-deoxy-D-xylulose 5-phosphate = pyridoxine 5'-phosphate + phosphate + 2 H2O + H(+) [RHEA:15265]
  Location: Cytoplasm
  Function: Catalyzes the complicated ring closure reaction between the two acyclic compounds 1-deoxy-D-xylulose-5-phosphate (DXP) and 3-amino-2-oxopropyl phosphate (1-amino-acetone-3-phosphate or AAP) to form pyridoxine 5'-phosphate (PNP) and inorganic phosphate.
  Evidence for the pathway: by sequence model
